Curated chemical-gene interactions, Comparative Toxicogenomics Database
Organism: Homo sapiens

Effects on cell and tissue processes:
- [epigallocatechin gallate affects regulation of cellular metabolic process] which results in decreased abundance of the compound, in HT29 Cells (PMID 32512070)
- [sodium arsenite affects uridine metabolic process] which results in increased abundance of the compound, in Hep G2 Cells (PMID 38734222)

Compound: Uridine Diphosphate Xylose (MeSH D014540)
